Organism: Arabidopsis thaliana

Components:
- PAD4 (Lipase-like PAD4, UniProt Q9S745)
- EDS1 (Protein EDS1, UniProt Q9SU72)

Evidence: physical interaction evidence used in manual assertion (ECO:0000353); intact:EBI-1390450
References: PMID 24331460, PMID 21434927

Complex: EDS1-PAD4 complex, variant EDS1
Complex Portal accession: CPX-1324

Functions in basal disease resistance and resistance (R) gene-mediated effector triggered immunity (ETI), regulates accumulation of the hormone salicylic acid (SA) which is a necessary component of systemic immunity. Part of a family of systemic immunity complexes: EDS1-PAD4 complexes (this complex & CPX-1618) alone are sufficient for basal resistance, partly mediated via SA. EDS1-SAG101 complexes (CPX-1321 & CPX-1617) contribute to basal and TIR-NB-LRR-type R gene-triggered resistance in the absence of PAD4. Loss of SAG101 can be compensated for by the presence of PAD4 in both resistance responses. EDS1-PAD4-SAG101 complexes (CPX-1325 & CPX-1619) are required for resistance signalling against turnip crinkle virus.

Properties: Two isoforms of EDS1 (Q9SU71 and Q9SU72) interact with PAD4 and function redundantly in pathogen defense. EDS1 Glu466 is crucial for the EDS1-PAD4 interaction. May form heterodimers or heterotrimers with a EDS1-PAD4 ratio of 2:1. Although the alpha/beta hydrolase topology of all proteins is evolutionary conserved this complex appears to be catalytically inactive.

Gene Ontology: plant-type hypersensitive response (GO:0009626); systemic acquired resistance, salicylic acid mediated signaling pathway (GO:0009862); nucleus (GO:0005634); cytosol (GO:0005829); EDS1 disease-resistance complex (GO:0106093)